(S)-Warfarin
KEGG compound C20129

## Properties
* Formula: C19H16O4
* Exact mass: 308.1049
* Mol weight: 308.3279

## Cross-references
* CAS: 5543-57-7
* PubChem: 135626589
* ChEMBL: CHEMBL251074
* PDB-CCD: SWF[PDBj]
